MNXR207027: reaction in the MetaNetX namespace

Reaction: PMF (MNXM01) [side 1] + Tryptophanyl-Isoleucyl-Lysine (MNXM1560783) [side 1] = PMF (MNXM01) [side 2] + Tryptophanyl-Isoleucyl-Lysine (MNXM1560783) [side 2]
Mass and charge balanced. Transport between compartments.
Compounds:
- PMF (MNXM01; mnx:PMF), H, charge 1, SMILES [H+]
- Tryptophanyl-Isoleucyl-Lysine (MNXM1560783; vmhM:trpilelys), C23H36N5O4, charge 1, SMILES CCC(C)C(N=C(O)C(N)CC1=CNC2=CC=CC=C12)C(O)=NC(CCCC[NH3+])C(=O)O

The same reaction in each source database:
- VMH TRPILELYSt: h [extracellular] + Tryptophanyl-Isoleucyl-Lysine [extracellular] => h [cytosol] + Tryptophanyl-Isoleucyl-Lysine [cytosol]
